Selenocysteinyl-tRNA(Sec) biosynthesis in Bifidobacterium longum (strain DJO10A)

Class: Aminoacyl-tRNA biosynthesis

Sub-pathway: L-seryl-tRNA(Sec) from L-serine and tRNA(Sec)
Step 1 of 1: Serine--tRNA ligase, gene serS (BLD_1760), UniProt B3DQG7, EC 6.1.1.11
  tRNA(Ser) + L-serine + ATP = L-seryl-tRNA(Ser) + AMP + diphosphate + H(+) [RHEA:12292]
  tRNA(Sec) + L-serine + ATP = L-seryl-tRNA(Sec) + AMP + diphosphate + H(+) [RHEA:42580]
  Location: Cytoplasm
  Function: Catalyzes the attachment of serine to tRNA(Ser). Is also able to aminoacylate tRNA(Sec) with serine, to form the misacylated tRNA L-seryl-tRNA(Sec), which will be further converted into selenocysteinyl-tRNA(Sec).
  Evidence for the pathway: by sequence model
